SQS1 (SGD:S000005168)
GO-CAM causal activity model. Organism: Saccharomyces cerevisiae S288C.

Annotated activities:
- SQS1 has enzyme activator activity; regulates helicase activity [PMID 19927118]
- SQS1 acts in mRNA splicing, via spliceosome [PMID 16945917]
- SQS1 acts in rRNA processing [PMID 19927118]
- SQS1 acts in maturation of SSU-rRNA [PMID 19927118]
Other statements:
- SQS1 (located in cytoplasm) [PMID 14562095]
- SQS1 (located in nucleolus) [PMID 22842922]
- SQS1 (located in nucleus) [PMID 14562095]
- SQS1 (part of 90S preribosome) [PMID 19927118]
- SQS1 (part of preribosome, large subunit precursor) [PMID 19927118]
- SQS1 (part of preribosome, small subunit precursor) [PMID 19927118]